Reaction: H(+) (MNXM1) + N-Terminal amino acid (MNXM729030) + Peptide-with-C-terminal-Lysine-Arginine (MNXM744319) = Peptides-with-Lys-Arg-bond (MNXM744185) + H2O (WATER)
Mass and charge balanced.

The same reaction in each source database:
- ModelSEED: H2O + Peptides-with-Lys-Arg-bond = N-Terminal amino acid + Peptide-with-C-terminal-Lysine-Arginine

Names: Lys-Lys/Arg-Xaa endopeptidase
EC numbers: 3.4.21.121 (Lys-Lys/Arg-Xaa endopeptidase)
Source identifiers: ModelSEED rxn44503
MetaNetX MNXR185764
